Compound: 3beta-Hydroxy-4beta-methyl-5alpha-cholest-7-ene-4alpha-carbaldehyde
KEGG compound C11509

Properties
* Formula: C29H48O2
* Exact mass: 428.3654
* Mol weight: 428.69

Reactions
* 4alpha-Hydroxymethyl-4beta-methyl-5alpha-cholest-7-en-3beta-ol + 2 Ferrocytochrome b5 + Oxygen + 2 H+ <=> 3beta-Hydroxy-4beta-methyl-5alpha-cholest-7-ene-4alpha-carbaldehyde + 2 Ferricytochrome b5 + 2 H2O (R05733, EC 1.14.18.9)
* 3beta-Hydroxy-4beta-methyl-5alpha-cholest-7-ene-4alpha-carbaldehyde + 2 Ferrocytochrome b5 + Oxygen + 2 H+ <=> 3beta-Hydroxy-4beta-methyl-5alpha-cholest-7-ene-4alpha-carboxylate + 2 Ferricytochrome b5 + H2O (R05734, EC 1.14.18.9)

Classification
* Lipids > ST  Sterol lipids > ST01 Sterols > ST0101 Cholesterol and derivatives

Cross-references
* PubChem: 13679
* ChEBI: 16286 181948
* LIPIDMAPS: LMST01010204
* J-GLOBAL: J2.774.821J
